MNXR172990: 15221

Reaction: Na(+) (MNXM27) [side 1] + acetoacetate (MNXM729595) [side 1] = Na(+) (MNXM27) [side 2] + acetoacetate (MNXM729595) [side 2]
Mass and charge balanced. Transport between compartments.

The same reaction in each source database:
- Rhea 75811: acetoacetate(out) + Na(+)(out) = acetoacetate(in) + Na(+)(in)
- SABIO-RK 15221#1 (15221): Na+ [inside] + Acetoacetate [inside] <=> Na+ [outside] + Acetoacetate [outside]
